EC 2.2.1.1: transketolase (BRENDA) (part 4 of 11)
Reaction: sedoheptulose 7-phosphate + D-glyceraldehyde 3-phosphate = D-ribose 5-phosphate + D-xylulose 5-phosphate

Cofactors (continued):
- thiamine diphosphate negative cooperativity between apoenzyme and thiamine diphosphate in presence of Ca2+ or Mg2+; Saccharomyces cerevisiae [Selivanov 2003]
- thiamine diphosphate produces a degree of structure similar to that of the fully reconstituted holo-transketolase dimer without urea. Thiamine diphosphate binds to apo-transketolase in the absence of the metal ion, though in a catalytically inactive form; Escherichia coli [Martinez-Torres 2007]

Metals and ions:
- no addition of exogenous metal ions required; Sus scrofa [Kochetov 1982b]
- presence of magnesium ions, alone or in combination with thiamine diphosphate, does not affect the activity; Homo sapiens [Meshalkina 2010]
- Ca2+; Escherichia coli [Sprenger 1995]
- Ca2+ (2.5 mM used in assay conditions); Saccharomyces cerevisiae [Solovjeva 2018]
- Ca2+ (activates); Bacillus methanolicus [Markert 2014]
- Ca2+ (bound at the subunit interface); Escherichia coli [Asztalos 2007]
- Ca2+ (can replace Mg2+); Saccharomyces cerevisiae [Kochetov 2014]
- Ca2+ (can replace Mg2+ to some extent); Saccharomyces cerevisiae [Egan 1981]
- Ca2+ (holoenzyme reconstituted in the presence of Ca2+ is more stable than its Mg2+ counterpart); Saccharomyces cerevisiae [Esakova 2005b]
- Ca2+ (in the presence of Ca2+, the enzyme exhibits strong negative active site cooperativity in both xylulose 5-phosphate binding and ribose 5-phosphate binding and positive cooperativity in the catalytic activity); Saccharomyces cerevisiae [Sevostyanova 2009]
- Ca2+ (in the presence of free Ca2+, the equivalence of the two active centers of the enzyme is lost. Negative cooperativity is induced on binding of either xylulose 5-phosphate or ribose 5-phosphate, whereupon the catalytic conversion of the bound substrates causes the interaction between the centers to become positively cooperative. Enzyme total activity increases in presence of Ca2+); Saccharomyces cerevisiae [Solovjeva 2012]
- Ca2+ (rates of apoenzyme activation and holoenzyme formation are higher in the presence of Ca2+ ions than in the presence of Mg2+ ions); Mycobacterium tuberculosis [Shcherbakova 2022]
- Ca2+ (thiamine diphosphate affinity to the enzymes active sites is higher in the presence of Ca2+ than in the presence of Mg2+); Saccharomyces cerevisiae [Ospanov 2007b]
- Ca2+ (when Ca2+ is substituted for Mg2+, the two active centers of transketolase are nonequivalent in the ability to bind xylulose 5-phosphate); Saccharomyces cerevisiae [Sevostyanova 2008]
- Ca2+ kinetics in presence of Ca2+; Saccharomyces cerevisiae [Selivanov 2004]
- Ca2+ negative cooperativity between apoenzyme and thiamine diphosphate in presence of Ca2+ or Mg2+. Influence of Mg2+ is less pronounced than of Ca2+; Saccharomyces cerevisiae [Selivanov 2003]
- Co2+ (activates); Bacillus methanolicus [Markert 2014]
- Cu2+ (activates); Bacillus methanolicus [Markert 2014]
- Mg2+; Homo sapiens, Escherichia coli, synthetic construct, Leishmania mexicana, Plasmodium falciparum [Schellenberg 1982, Sprenger 1995, Miller 2007, Chen 2007, Naula 2008, Hibbert 2008, Joshi 2008]
- Mg2+ (5 mM used in assay conditions); Chlamydomonas reinhardtii, Homo sapiens [Pasquini 2017, Mesquita 2015]
- Mg2+ (6 mM used in assay conditions); Escherichia coli [Subrizi 2016]
- Mg2+ (The Mg2+ ion is octahedrally coordinated to residues Asp177, Asn207 and Ile209, along with two oxygen atoms of the diphosphate moiety of the cofactor thiamine diphosphate and a water molecule); Mycobacterium tuberculosis [Fullam 2012]
- Mg2+ (activates); Bacillus methanolicus [Markert 2014]
- Mg2+ (biochemical correction of abnormal erythrocyte transketolase activity and/or the thiamin pyrophosphate effect invariably depends on the provision of non-caloric nutrients, especially magnesium); Homo sapiens [Lonsdale 2006]
- Mg2+ (chloroplastic, not cytosolic enzyme); Triticum aestivum, Spinacia oleracea [Murphy 1982]
- Mg2+ (holoenzyme reconstituted in the presence of Ca2+ is more stable than its Mg2+ counterpart); Saccharomyces cerevisiae [Esakova 2005b]
- Mg2+ (in the presence of Mg2+, the two active centers of transketolase are equivalent in the ability to bind xylulose 5-phosphate); Saccharomyces cerevisiae [Sevostyanova 2008]
- Mg2+ (indispensable for thiamine diphosphate/enzyme binding); Rattus norvegicus, Sus scrofa, Saccharomyces cerevisiae [Kochetov 1982b]
- Mg2+ (no exogenous Mg2+-addition necessary); Rattus norvegicus, Sus scrofa, Saccharomyces cerevisiae, Homo sapiens [Kochetov 1982b, Warnock 1982, Takeuchi 1986]
- Mg2+ (nonequivalence of the active sites is not observed in presence of Mg2+); Saccharomyces cerevisiae [Sevostyanova 2009]
- Mg2+ (rates of apoenzyme activation and holoenzyme formation are higher in the presence of Ca2+ ions than in the presence of Mg2+ ions); Mycobacterium tuberculosis [Shcherbakova 2022]
- Mg2+ (required); Ligilactobacillus salivarius, Geobacillus stearothermophilus, Saccharomyces cerevisiae, Escherichia coli [Lukacik 2015, Abdoul-Zabar 2013, Kochetov 2014, Yu 2020]
- Mg2+ (required for activity); Escherichia coli [Baierl 2018]
- Mg2+ (requirement); Saccharomyces pastorianus, Cyberlindnera jadinii, Saccharomyces cerevisiae, Oryctolagus cuniculus, Spinacia oleracea, Lactiplantibacillus pentosus, Alcaligenes faecalis, Rattus norvegicus, Triticum aestivum, Sus scrofa, Homo sapiens [Racker 1961, Domagk 1965, Horecker 1956, De La Haba 1955, Klein 1977, Kochetov 1975, Saitou 1974, Kochetov 1982a, Egan 1981, Demuynck 1990, Murphy 1982, Kochetov 1982b, Mocali 1989]
- Mg2+ (the enzyme attains its full activation at Mg2+ concentration of equal or more than 1 mM. 15 mM used in assay conditions. Mg2+ is fundamental to allow gradual conformational arrangements suited for optimal catalysis. Moreover, Mg2+ is involved in the control of redox sensitivity of the enzyme); Chlamydomonas reinhardtii [Pasquini 2017]
- Mg2+ (thiamine diphosphate affinity to the enzymes active sites is higher in the presence of Ca2+ than in the presence of Mg2+); Saccharomyces cerevisiae [Ospanov 2007b]
- Mg2+ is necessary for the catalytic activation of thiamine diphosphate-associated apo-transketolase; Escherichia coli [Martinez-Torres 2007]
- Mg2+ kinetics in presence of Mg2+; Saccharomyces cerevisiae [Selivanov 2004]
- Mg2+ negative cooperativity between apoenzyme and thiamine diphosphate in presence of Ca2+ or Mg2+. Influence of Mg2+ is less pronounced than of Ca2+; Saccharomyces cerevisiae [Selivanov 2003]
- Mn2+ (activates); Bacillus methanolicus [Markert 2014]

Activators (+):
- active centers of the enzyme are functionally nonequivalent with respect to ribose 5-phosphate binding; Saccharomyces cerevisiae [Yurshev 2007]
- highest productivity unter slightly aerobic conditions; Moniliella megachiliensis [Sawada 2009]
- increased levels of TKTL1 transcript in tumors compared with their corresponding normal tissues. Positive correlation between TKTL1 protein expression in primary tumors and the number of metastatic lymph-nodes as well as the diameter of the largest metastatic area in lymph-nodes. High levels of TKTL1 transcript are a relevant phenomenon in small PTCs; Homo sapiens [Zerilli 2008]
- positive transcriptional regulation of the talA-tktB operon by ppGpp; Escherichia coli [Harinarayanan 2008]
- positive transcriptional regulation of the talA-tktB operon by ppGpp. Activation of tktB transcription by ppGpp occurs both through the modulation of RpoS levels and independent of RpoS; Escherichia coli [Harinarayanan 2008]
- the host strain producing the greatest amount of transketolase activity is Escherichia coli strain XL10-gold, which produces 2.3fold more transketolase than the JM107 strain; Escherichia coli [Miller 2007]
- benfotiamine; Rattus norvegicus [Oh 2009]
- benfotiamine (not inhibitory on proliferation of insulinoma cell line INS-1. Treatment activates glucose metabolism in INS-1 cells in high-glucose culture conditions and maximizes the cells' ability to synthesize insulin. Treatment activates glucokinase); Rattus norvegicus [Oh 2009]
- cysteine (activation, 10 mM); Homo sapiens [Takeuchi 1986]
- ethanol (activation, 1-10% v/v); Homo sapiens [Takeuchi 1986]
- hydrogen peroxide (oxidative stress increases tktA expression. Induces tktA at 1 h treatment, while an increase in marRAB operon expression occurs only after 3 h exposure); Escherichia coli [Domain 2007]
- oxythiamine (inhibitor of human enzyme, is not inhibitory up to 0.03 mM. Instead, oxythiamine, at this concentration, increases the rate of the reaction by 30% under the assay conditions tested); Mycobacterium tuberculosis [Fullam 2012]
- thiamin (increases abnormal erythrocyte transketolase activity); Homo sapiens [Lonsdale 2006]
- thiamine; Moniliella megachiliensis [Sawada 2009]

Inhibitors (-):
- Escherichia coli BL21-Gold(DE3) pQR711 has transketolase activity of ca. 6fold lower than JM107 pQR711 and JM109 pQR711; Escherichia coli [Miller 2007]
- activity of transketolase is significantly reduced in brains of alcoholic patients with Wernicke-Korsakoffs Syndrome. Reduced transketolase protein expression levels in autopsied prefrontal white and grey matter and cerebellar vermis samples from neurologically uncomplicated alcoholics and alcoholics with liver cirrhosis; Homo sapiens [Alexander-Kaufman 2009]
- after 3 h incubation with 50 mM oxidized dithiothreitol, the activity of the enzyme bound to thiamine diphosphate and Mg2+ is almost unaffected, retaining more than 90% of the control (reduced) enzyme activity; Chlamydomonas reinhardtii [Pasquini 2017]
- oxythiamine, inhibitor of human enzyme, is not inhibitory up to 0.03 mM. Instead, oxythiamine, at this concentration, increases the rate of the reaction by 30% under the assay conditions tested. 5-benzyl-3-phenylpyrazolo[1,5-a]pyrimidin-7(4H)-one also has no inhibitory effect; Mycobacterium tuberculosis [Fullam 2012]
- ppGpp deficiency lowers TktB activity; Escherichia coli [Harinarayanan 2008]
- 1-(3-chloro-2-methylphenyl)-3-(2-hydroxy-5-nitrophenyl)urea (inhibitor designed to cover a hot spot in the dimerization interface of the homodimer of the enzyme); Homo sapiens [Obiol-Pardo 2012]
- 1-(5-chloro-2-hydroxy-4-nitrophenyl)-3-phenylurea (inhibitor designed to cover a hot spot in the dimerization interface of the homodimer of the enzyme); Homo sapiens [Obiol-Pardo 2012]
- 1-(5-hydroxynaphthalen-1-yl)-3-(2-methyl-5-nitrophenyl)urea (inhibitor designed to cover a hot spot in the dimerization interface of the homodimer of the enzyme); Homo sapiens [Obiol-Pardo 2012]
- 2-[(2,2-dimethyl-2,3-dihydro-1-benzofuran-7-yl)oxy]-N-[1-(4-ethyl-6-hydroxypyrimidin-2-yl)-4-(furan-2-yl)-1H-pyrrol-2-yl]acetamide; Arabidopsis thaliana [Huo 2018]
- 3-(2,4-dichlorophenoxy)-N-[3-(furan-2-yl)-1-(pyrimidin-2-yl)-1H-pyrazol-5-yl]propanamide; Arabidopsis thaliana [Huo 2018]
- 3-(6-methyl-2-amino-pyridin-3-ylmethyl)-5-(2-hydroxy-ethyl)-4-methyl-thiazol-3-ium chloride hydrochloride (analog of thiamine, almost completely suppresses transketolase activity in blood, spleen, and tumor cells, but has little effect on activity of the other thiamine-utilizing enzymes alpha-ketoglutarate dehydrogenase or glucose-6-phosphate dehydrogenase); Homo sapiens [Thomas 2008a]
- 3-(6-methyl-2-amino-pyridin-3-ylmethyl)-5-(2-hydroxy-ethyl)-4-methyl-thiazol-3-ium chloride hydrochloride (analog of thiamine, potent transketolase inhibitor but suffers from poor pharmacokinetics due to high clearance and Cmax linked toxicity. Efficient way of improving the pharmacokinetic profile is to prepare oxidized prodrugs which are slowly reduced in vivo yielding longer, sustained blood levels of the drug); Mus musculus [Le Huerou 2008]
- 3-formylbenzoic acid (substrate inhibition); Escherichia coli [Payongsri 2015]
- 4'-methylamino-thiamine diphosphate (cofactor analogue); Saccharomyces cerevisiae [Golbik 2005]
- 5-[(E)-(2-[[(5,8-dihydronaphthalen-1-yl)amino]acetyl]hydrazinylidene)methyl]furan-2-sulfonic acid (compound competes for the binding site of the diphosphate group of the thiamine diphosphate cofactor and is able to suppress the activity of mycobacterial transketolase at micromolar concentrations); Mycobacterium tuberculosis [Gushchina 2023]
- ADP; Bacillus methanolicus [Markert 2014]
- alpha-terthienyl; Arabidopsis thaliana [Zhao 2018]
- arsenate; Cyberlindnera jadinii [Klein 1977]
- ATP; Bacillus methanolicus [Markert 2014]
- D-arabinose 5-phosphate; Rattus norvegicus [Paoletti 1983]
- D-arabinose 5-phosphate (competitive inhibition); Escherichia coli [Sprenger 1995]
- D-ribose 5-phosphate (exerts a time-dependent inhibiting action on enzyme activity in the presence of NaCNBH3); Saccharomyces cerevisiae [Solovjeva 2016]
- D-ribose-5-phosphate (substrate inhibition above 50 mM); Leishmania mexicana [Veitch 2004]
- deazathiamine (retains thiamine pyrophosphokinase activity. Despite improvements in binding to transketolase in enzymatic assays, cell potency relative to the thiazolones and charged thiamine mimetics decrease); Homo sapiens [Thomas 2008b]
- EDTA; Saccharomyces cerevisiae, Escherichia coli, Bacillus methanolicus [Egan 1981, Sprenger 1995, Markert 2014]
- EDTA (reversible by cofactors); Saccharomyces pastorianus [Saitou 1974]
- fructose 6-phosphate (at concentrations higher than 10 mM fructose 6-phosphate causes an inhibition of the enzyme); Leishmania mexicana [Naula 2008]
- glycolaldehyde; synthetic construct [Chen 2007]
- Hg2+; Homo sapiens [Takeuchi 1986]
- L-erythrulose (competitive inhibition); Escherichia coli [Gyamerah 1997]
- N-[1-(3-chloro-5-methylpyridin-2-yl)-3-(furan-2-yl)-1H-pyrazol-5-yl]-3-phenoxypropanamide; Arabidopsis thaliana [Huo 2018]
- N-Acetylimidazole inhibition kinetics; Saccharomyces cerevisiae [Kuimov 1989]
- N1'-methyl-thiamine diphosphate (cofactor analogue); Saccharomyces cerevisiae [Golbik 2005]
- N3'-pyridyl-thiamine (inactive analogue of thiamine diphosphate); Saccharomyces cerevisiae [Esakova 2004]
- N3P-TT (an aminopyridine, which possesses low micromolar cellular potency against transketolase); Homo sapiens [Thomas 2008b]
- Ni2+; Bacillus methanolicus [Markert 2014]
- oxidized dithiothreitol (in the absence of Mg2+, the enzyme is strongly inhibited by oxidation, retaining 20-30 % of its control activity when exposed to 50 mM oxidized dithiothreitol. The apoenzyme is 80% inactivated following incubation in the presence of identical amount of oxidized dithiothreitol); Chlamydomonas reinhardtii [Pasquini 2017]
- oxythiamine; Homo sapiens [Ricciardelli 2015]
- oxythiamine (inhibitory on proliferation of insulinoma cell line INS-1; when IPCs are cultured with oxythiamine, transketolase activity and insulin gene expression are suppressed); Rattus norvegicus [Oh 2009]
- oxythiamine (shows only a weak effect in TKTL-1 expressing cell lines); Homo sapiens [Froehlich 2009]
- Oxythiamine diphosphate; Saccharomyces cerevisiae [Kochetov 1982b]
- Oxythiamine diphosphate (strong); Saccharomyces cerevisiae [Racker 1961]
- p-hydroxyphenylpyruvate (potent inhibitor when hydroxypyruvate is used as a substrate, whereas noncompetitive inhibition with fructose-6-phosphate); Plasmodium falciparum [Joshi 2008]
- PCMB (reversible by cysteine); Homo sapiens [Takeuchi 1986]
- Phenylglyoxal (prevents reconstitution of apotransketolase); Saccharomyces pastorianus [Saitou 1974]
- phosphate; Cyberlindnera jadinii, Saccharomyces cerevisiae [Klein 1977, Kochetov 1982b]
- phosphate (not); Homo sapiens [Takeuchi 1986]
- phosphate buffer (20 mM phosphate buffer shows an inhibitory effect of the enzyme activity of approximately 40%); Bacillus methanolicus [Markert 2014]
- Rabbit antibodies (anti-transketolase IgG, 20% inhibition); Homo sapiens [Takeuchi 1986]
- Rabbit antibodies (not); Spinacia oleracea, Rattus norvegicus [Demuynck 1990, Paoletti 1986]
- Rabbit antibodies (polyclonal); Saccharomyces cerevisiae [Demuynck 1990]
- RNAi (inhibits expression of TKTL1, whereas total transketolase activity is dramatically downregulated and proliferation of cancer cells is significantly inhibited in CNE cells); Homo sapiens [Zhang 2008]
- RNAi (transketolase-like-1 gene is significantly downregulated in human colon cancer cell line cells transfected with small interfering RNA transketolase-like-1 constructs compared with cells transfected with control vector and cells without transfection. Anti-transketolase-like-1 small interfering RNA construct significantly decreases the level of transketolase in the transfected human colon cancer cell line cells, arrests them in G0/G1 phase and substantially inhibits cell proliferation); Homo sapiens [Hu 2007]
- sulfate; Cyberlindnera jadinii, Saccharomyces cerevisiae [Klein 1977, Kochetov 1982b]
- thiamine thiazolone (retains thiamine pyrophosphokinase activity, is a significantly better binder to transketolase than thiamine); Homo sapiens [Thomas 2008b]
- thiamine thiazolone diphosphate (is a significantly better binder to transketolase than thiamine); Homo sapiens [Thomas 2008b]
- Urea denaturation of holo-transketolase by urea displays at least three transitions, where only the final equilibrium denaturation transition is the same for both apo-transketolase and holo-transketolase. Enzyme is deactivated initially by changes in structure associated with the cofactors, but this event does not release the cofactor from the enzyme. Holo-transketolase does not denature to apo-transketolase at 2 M urea. Complete dissociation of cofactors from holo-transketolase at 3.8 M urea without formation of the compact form of apo-transketolase (intermediate form). Holo-transketolase and apo-transketolase at 7.2 M urea both show a common denatured form; Escherichia coli [Martinez-Torres 2007]
- ZINC12007063 (i.e. 2-[(2,2-dimethyl-3H-benzofuran-7-yl)oxy]-N-[2-(4-ethyl]-6-oxo-1H-pyrimidin-2-yl)-5-(2-furyl)pyrazol-3); Arabidopsis thaliana [Huo 2018]

References:
[Racker 1961] Racker, E. Transketolase (1961), The Enzymes, 2nd Ed. (Boyer, P. D. , Lardy, H. , Myrbäck, K. , eds. ), 5, 397-406.
[Domagk 1965] Domagk, G.F.; Horecker, B.L. Fructose ane erythrose metabolism in Alcaligensis faecalis (1965), Arch. Biochem. Biophys., 109, 342-349.
[Horecker 1956] Horecker, B.L.; Smyrniotis, P.Z.; Hurwitz, J. The role of xylulose 5-phosphate in the transketolase reaction (1956), J. Biol. Chem., 223, 1009-1019.
[De La Haba 1955] De La Haba, G.; Leder, I.G.; Racker, E. Crystalline transketolase from bakers yeast: isolation and properties (1955), J. Biol. Chem., 214, 409-426.
[Klein 1977] Klein, H.; Brand, K. Purification and properties of transketolase from Candida utilis (1977), Hoppe-Seyler's Z. Physiol. Chem., 358, 1325-1337.
[Kochetov 1975] Kochetov, G.A.; Philippov, P.P.; Razjivin, A.P.; Tikhomirova, N.K. Kinetics of reconstruction of holo-transketolase (1975), FEBS Lett., 53, 211-212.
[Saitou 1974] Saitou, S.; Ozawa, T.; Tomita, I. The purification and some properties of brewers yeast apotransketolase (1974), FEBS Lett., 40, 114-118.
[Kochetov 1982a] Kochetov, G.A. Determination of transketolase activity via ferricyanide reduction (1982), Methods Enzymol., 89, 43-44.
[Egan 1981] Egan, R.M.; Sable, H.Z. Transketolase kinetics. The slow reconstitution of the holoenzyme is due to rate-limiting dimerization of the subunits (1981), J. Biol. Chem., 256, 4877-4883.
[Demuynck 1990] Demuynck, C.; Fisson, F.; Bennani-Baiti, I.; Samaki, H.; Mani, J.C. Immunoaffinity purification of transketolases from yeast and spnich leaves (1990), Agric. Biol. Chem., 54, 3073-3078.
[Murphy 1982] Murphy, D.J.; Walker, D.A. The properties from transketolase from photosynthetic tissue (1982), Planta, 155, 316-320.
[Kochetov 1982b] Kochetov, G.A. Transketolase from yeast, rat liver, and pig liver (1982), Methods Enzymol., 90, 209-223.
[Mocali 1989] Mocali, A.; Paoletti, F. Transketolase from human leukocytes. Isolation, properties and induction of polyclonal antibodies (1989), Eur. J. Biochem., 180, 213-219.
[Warnock 1982] Warnock, L.G.; Prudhomme, C.R. The isolation and preliminary characterization of apotransketolase from human erythrocytes (1982), Biochem. Biophys. Res. Commun., 106, 719-723.
[Takeuchi 1986] Takeuchi, T.; Nishino, K.; Itokawa, Y. Purification and characterization of, and preparation of an antibody to, transketolase from human red blood cells (1986), Biochim. Biophys. Acta, 872, 24-32.
[Paoletti 1986] Paoletti, F.; Aldinucci, D. Immunoaffinity purification of rat liver transketolase: evidence for multiple forms of the enzyme (1986), Arch. Biochem. Biophys., 245, 212-219.
[Paoletti 1983] Paoletti, F. Purification and properties of transketolase from fresh rat liver (1983), Arch. Biochem. Biophys., 222, 489-496.
[Schellenberg 1982] Schellenberg, G.D.; Wilson, N.M.; Copeland, B.R.; Furlong, C.E. Transketolase from human red blood cells (1982), Methods Enzymol., 90, 223-228.
[Kuimov 1989] Kuimov, A.N.; Kovina, M.V.; Kochetov, G.A. Inhibition of transketolase by N-acetylimidazole (1989), Biochem. Int., 17, 517-521.
[Sprenger 1995] Sprenger, G.A.; Schoerken, U.; Sprenger, G.; Sahm, H. Transketolase A of Escherichia coli K12. Purification and properties of the enzyme from recombinant strains (1995), Eur. J. Biochem., 230, 525-532.
[Gyamerah 1997] Gyamerah, M.; Willetts, A.J. Kinetics of overexpressed transketolase from Escherichia coli JM 107/pQR 700 (1997), Enzyme Microb. Technol., 20, 127-134.
[Veitch 2004] Veitch, N.J.; Maugeri, D.A.; Cazzulo, J.J.; Lindqvist, Y.; Barrett, M.P. Transketolase from Leishmania mexicana has a dual subcellular localization (2004), Biochem. J., 382, 759-767.
[Esakova 2004] Esakova, O.A.; Meshalkina, L.E.; Golbik, R.; Hubner, G.; Kochetov, G.A. Donor substrate regulation of transketolase (2004), Eur. J. Biochem., 271, 4189-4194.
[Golbik 2005] Golbik, R.; Meshalkina, L.E.; Sandalova, T.; Tittmann, K.; Fiedler, E.; Neef, H.; Konig, S.; Kluger, R.; Kochetov, G.A.; Schneider, G.; Hubner, G. Effect of coenzyme modification on the structural and catalytic properties of wild-type transketolase and of the variant E418A from Saccharomyces cerevisiae (2005), Febs J., 272, 1326-1342.
[Selivanov 2004] Selivanov, V.A.; Kovina, M.V.; Kochevova, N.V.; Meshalkina, L.E.; Kochetov, G.A. Kinetic study of the H103A mutant yeast transketolase (2004), FEBS Lett., 567, 270-274.
[Selivanov 2003] Selivanov, V.A.; Kovina, M.V.; Kochevova, N.V.; Meshalkina, L.E.; Kochetov, G.A. Studies of thiamin diphosphate binding to the yeast apotransketolase (2003), J. Mol. Catal. B, 26, 33-40.
[Esakova 2005b] Esakova, O.A.; Meshalkina, L.E.; Kochetov, G.A. Effects of transketolase cofactors on its conformation and stability (2005), Life Sci., 78, 8-13.
[Hu 2007] Hu, L.H.; Yang, J.H.; Zhang, D.T.; Zhang, S.; Wang, L.; Cai, P.C.; Zheng, J.F.; Huang, J.S. The TKTL1 gene influences total transketolase activity and cell proliferation in human colon cancer LoVo cells (2007), Anticancer Drugs, 18, 427-433.
[Yurshev 2007] Yurshev, V.A.; Sevostyanova, I.A.; Solovjeva, O.N.; Zabrodskaya, S.V.; Kochetov, G.A. Nonequivalence of transketolase active centers with respect to acceptor substrate binding (2007), Biochem. Biophys. Res. Commun., 361, 1044-1047.
[Asztalos 2007] Asztalos, P.; Parthier, C.; Golbik, R.; Kleinschmidt, M.; Huebner, G.; Weiss, M.S.; Friedemann, R.; Wille, G.; Tittmann, K. Strain and near attack conformers in enzymic thiamin catalysis: X-ray crystallographic snapshots of bacterial transketolase in covalent complex with donor ketoses xylulose 5-phosphate and fructose 6-phosphate, and in noncovalent complex with acceptor aldose ribose 5-phosphate (2007), Biochemistry, 46, 12037-12052.
[Ospanov 2007b] Ospanov, R.V.; Kochetov, G.A.; Kurganov, B.I. Influence of donor substrate on kinetic parameters of thiamine diphosphate binding to transketolase (2007), Biochemistry (Moscow), 72, 84-92.
[Thomas 2008a] Thomas, A.A.; Le Huerou, Y.; De Meese, J.; Gunawardana, I.; Kaplan, T.; Romoff, T.T.; Gonzales, S.S.; Condroski, K.; Boyd, S.A.; Ballard, J.; Bernat, B.; DeWolf, W.; Han, M.; Lee, P.; Lemieux, C.; Pedersen, R.; Pheneger, J.; Poch, G.; Smith, D.; Sullivan, F.; Weiler, S.; Wright, S.K.; Lin, J.; Brandhuber, B.; Vigers, G. Synthesis, in vitro and in vivo activity of thiamine antagonist transketolase inhibitors (2008), Bioorg. Med. Chem. Lett., 18, 2206-2210.
[Le Huerou 2008] Le Huerou, Y.; Gunawardana, I.; Thomas, A.A.; Boyd, S.A.; de Meese, J.; Dewolf, W.; Gonzales, S.S.; Han, M.; Hayter, L.; Kaplan, T.; Lemieux, C.; Lee, P.; Pheneger, J.; Poch, G.; Romoff, T.T.; Sullivan, F.; Weiler, S.; Wright, S.K.; Lin, J. Prodrug thiamine analogs as inhibitors of the enzyme transketolase (2008), Bioorg. Med. Chem. Lett., 18, 505-508.
[Thomas 2008b] Thomas, A.A.; De Meese, J.; Le Huerou, Y.; Boyd, S.A.; Romoff, T.T.; Gonzales, S.S.; Gunawardana, I.; Kaplan, T.; Sullivan, F.; Condroski, K.; Lyssikatos, J.P.; Aicher, T.D.; Ballard, J.; Bernat, B.; DeWolf, W.; Han, M.; Lemieux, C.; Smith, D.; Weiler, S.; Wright, S.K.; Vigers, G.; Brandhuber, B. Non-charged thiamine analogs as inhibitors of enzyme transketolase (2008), Bioorg. Med. Chem. Lett., 18, 509-512.
[Miller 2007] Miller, O.J.; Hibbert, E.G.; Ingram, C.U.; Lye, G.J.; Dalby, P.A. Optimisation and evaluation of a generic microplate-based HPLC screen for transketolase activity (2007), Biotechnol. Lett., 29, 1759-1770.
[Zerilli 2008] Zerilli, M.; Amato, M.C.; Martorana, A.; Cabibi, D.; Coy, J.F.; Cappello, F.; Pompei, G.; Russo, A.; Giordano, C.; Rodolico, V. Increased expression of transketolase-like-1 in papillary thyroid carcinomas smaller than 1.5 cm in diameter is associated with lymph-node metastases (2008), Cancer, 113, 936-944.
[Zhang 2008] Zhang, S.; Yue, J.X.; Yang, J.H.; Cai, P.C.; Kong, W.J. Overexpression of transketolase protein TKTL1 is associated with occurrence and progression in nasopharyngeal carcinoma: a potential therapeutic target in nasopharyngeal carcinoma (2008), Cancer Biol. Ther., 7, 517-522.
[Chen 2007] Chen, B.H.; Baganz, F.; Woodley, J.M. Modelling and optimization of a transketolase-mediated carbon-carbon bond formation reaction (2007), Chem. Eng. Sci., 62, 3178-3184.
[Martinez-Torres 2007] Martinez-Torres, R.J.; Aucamp, J.P.; George, R.; Dalby, P.A. Structural stability of E. coli transketolase to urea denaturation (2007), Enzyme Microb. Technol., 41, 653-662.
[Lonsdale 2006] Lonsdale, D. Three case reports to illustrate clinical applications in the use of erythrocyte transketolase (2006), Evid. Based. Complement Alternat. Med., 4, 247-250.
[Alexander-Kaufman 2009] Alexander-Kaufman, K.; Harper, C. Transketolase: Observations in alcohol-related brain damage research (2009), Int. J. Biochem. Cell Biol., 41, 717-720.
[Froehlich 2009] Froehlich, E.; Fink, I.; Wahl, R. Is transketolase like 1 a target for the treatment of differentiated thyroid carcinoma? A study on thyroid cancer cell lines (2009), Invest. New Drugs, 27, 297-303.
[Naula 2008] Naula, C.; Alibu, V.P.; Brock, J.M.; Veitch, N.J.; Burchmore, R.J.; Barrett, M.P. A new erythrose 4-phosphate dehydrogenase coupled assay for transketolase (2008), J. Biochem. Biophys. Methods, 70, 1185-1187.
[Hibbert 2008] Hibbert, E.G.; Senussi, T.; Smith, M.E.; Costelloe, S.J.; Ward, J.M.; Hailes, H.C.; Dalby, P.A. Directed evolution of transketolase substrate specificity towards an aliphatic aldehyde (2008), J. Biotechnol., 134, 240-245.
[Joshi 2008] Joshi, S.; Singh, A.R.; Kumar, A.; Misra, P.C.; Siddiqi, M.I.; Saxena, J.K. Molecular cloning and characterization of Plasmodium falciparum transketolase (2008), Mol. Biochem. Parasitol., 160, 32-41.
[Domain 2007] Domain, F.; Bina, X.R.; Levy, S.B. Transketolase A, an enzyme in central metabolism, derepresses the marRAB multiple antibiotic resistance operon of Escherichia coli by interaction with MarR (2007), Mol. Microbiol., 66, 383-394.
[Harinarayanan 2008] Harinarayanan, R.; Murphy, H.; Cashel, M. Synthetic growth phenotypes of Escherichia coli lacking ppGpp and transketolase A (tktA) are due to ppGpp-mediated transcriptional regulation of tktB (2008), Mol. Microbiol., 69, 882-894.
[Sevostyanova 2008] Sevostyanova, I.A.; Yurshev, V.A.; Solovjeva, O.N.; Zabrodskaya, S.V.; Kochetov, G.A. Effect of bivalent cations on the interaction of transketolase with its donor substrate (2008), Proteins, 71, 541-545.
[Oh 2009] Oh, S.H.; Witek, R.P.; Bae, S.H.; Darwiche, H.A.; Jung, Y.; Pi, L.; Brown, A.; Petersen, B.E. Detection of transketolase in bone marrow-derived insulin producing cells: Benfotiamine enhances insulin synthesis and glucose metabolism (2009), Stem Cells Dev., 18, 37-46.
[Sevostyanova 2009] Sevostyanova, I.A.; Selivanov, V.A.; Yurshev, V.A.; Solovjeva, O.N.; Zabrodskaya, S.V.; Kochetov, G.A. Cooperative binding of substrates to transketolase from Saccharomyces cerevisiae (2009), Biochemistry (Moscow), 74, 789-792.
[Sawada 2009] Sawada, K.; Taki, A.; Yamakawa, T.; Seki, M. Key role for transketolase activity in erythritol production by Trichosporonoides megachiliensis SN-G42 (2009), J. Biosci. Bioeng., 108, 385-390.
[Meshalkina 2010] Meshalkina, L.E.; Solovjeva, O.N.; Khodak, Y.A.; Drutsa, V.L.; Kochetov, G.A. Isolation and properties of human transketolase (2010), Biochemistry (Moscow), 75, 873-880.
[Fullam 2012] Fullam, E.; Pojer, F.; Bergfors, T.; Jones, T.; Cole, S. Structure and function of the transketolase from Mycobacterium tuberculosis and comparison with the human enzyme (2012), Open Biology, 2, 110026.
[Obiol-Pardo 2012] Obiol-Pardo, C.; Alcarraz-Vizan, G.; Cascante, M.; Rubio-Martinez, J. Diphenyl urea derivatives as inhibitors of transketolase: a structure-based virtual screening (2012), PLoS ONE, 7, e32276.
[Solovjeva 2012] Solovjeva, O.N.; Sevostyanova, I.A.; Yurshev, V.A.; Selivanov, V.A.; Kochetov, G.A. Effects of free Ca2+ on kinetic characteristics of holotransketolase (2012), Protein J., 31, 137-140.
[Lukacik 2015] Lukacik, P.; Lobley, C.M.; Bumann, M.; Arena de Souza, V.; Owens, R.J.; OToole, P.W.; Walsh, M.A. High-resolution structures of Lactobacillus salivarius transketolase in the presence and absence of thiamine pyrophosphate (2015), Acta Crystallogr. Sect. F, 71, 1327-1334.
[Abdoul-Zabar 2013] Abdoul-Zabar, J.; Sorel, I.; Helaine, V.; Charmantray, F.; Devamani, T.; Yi, D.; De Berardinis, V.; Louis, D.; Marliere, P.; Fessner, W.; Hecquet, L. Thermostable transketolase from Geobacillus stearothermophilus: Characterization and catalytic properties (2013), Adv. Synth. Catal., 355, 116-128.
[Kochetov 2014] Kochetov, G.A.; Solovjeva, O.N. Structure and functioning mechanism of transketolase (2014), Biochim. Biophys. Acta, 1844, 1608-1618.
[Solovjeva 2016] Solovjeva, O.N.; Kovina, M.V.; Kochetov, G.A. Substrate inhibition of transketolase (2016), Biochim. Biophys. Acta, 1864, 280-282.
[Markert 2014] Markert, B.; Stolzenberger, J.; Brautaset, T.; Wendisch, V.F. Characterization of two transketolases encoded on the chromosome and the plasmid pBM19 of the facultative ribulose monophosphate cycle methylotroph Bacillus methanolicus (2014), BMC Microbiol., 14, 7.
[Pasquini 2017] Pasquini, M.; Fermani, S.; Tedesco, D.; Sciabolini, C.; Crozet, P.; Naldi, M.; Henri, J.; Vothknecht, U.; Bertucci, C.; Lemaire, S.D.; Zaffagnini, M.; Francia, F. Structural basis for the magnesium-dependent activation of transketolase from Chlamydomonas reinhardtii (2017), Biochim. Biophys. Acta, 1861, 2132-2145 .
[Solovjeva 2018] Solovjeva, O.N.; Kovina, M.V.; Zavialova, M.G.; Zgoda, V.G.; Shcherbinin, D.S.; Kochetov, G.A. New in the mechanism of one-substrate transketolase reaction (2018), Biosci. Rep., 40, BSR20180246 .
[Baierl 2018] Baierl, A.; Theorell, A.; Mackfeld, U.; Marquardt, P.; Hoffmann, F.; Moers, S.; Noeh, K.; Buchholz, P.; Pleiss, J.; Pohl, M. Towards a mechanistic understanding of factors controlling the stereoselectivity of transketolase (2018), ChemCatChem, 10, 2601-2611 .
[Ricciardelli 2015] Ricciardelli, C.; Lokman, N.A.; Cheruvu, S.; Tan, I.A.; Ween, M.P.; Pyragius, C.E.; Ruszkiewicz, A.; Hoffmann, P.; Oehler, M.K. Transketolase is upregulated in metastatic peritoneal implants and promotes ovarian cancer cell proliferation (2015), Clin. Exp. Metastasis, 32, 441-455 .
[Payongsri 2015] Payongsri, P.; Steadman, D.; Hailes, H.C.; Dalby, P.A. Second generation engineering of transketolase for polar aromatic aldehyde substrates (2015), Enzyme Microb. Technol., 71, 45-52 .
[Yu 2020] Yu, H.; Hernandez Lopez, R.I.; Steadman, D.; Mendez-Sanchez, D.; Higson, S.; Cazares-Koerner, A.; Sheppard, T.D.; Ward, J.M.; Hailes, H.C.; Dalby, P.A. Engineering transketolase to accept both unnatural donor and acceptor substrates and produce alpha-hydroxyketones (2020), FEBS J., 287, 1758-1776 .
[Subrizi 2016] Subrizi, F.; Cardenas-Fernandez, M.; Lye, G.; Ward, J.; Dalby, P.; Sheppard, T.; Hailes, H. Transketolase catalysed upgrading of L-arabinose The one-step stereoselective synthesis of L-gluco-heptulose (2016), Green Chem., 18, 3158-3165 .
[Huo 2018] Huo, J.; Zhao, B.; Zhang, Z.; Xing, J.; Zhang, J.; Dong, J.; Fan, Z. Structure-based discovery and synthesis of potential transketolase inhibitors (2018), Molecules, 23, 2116 .
[Mesquita 2015] Mesquita, A.; Tabara, L.C.; Martinez-Costa, O.; Santos-Rodrigo, N.; Vincent, O.; Escalante, R. Dissecting the function of Atg1 complex in Dictyostelium autophagy reveals a connection with the pentose phosphate pathway enzyme transketolase (2015), Open Biology, 5, 150088 .
[Zhao 2018] Zhao, B.; Huo, J.; Liu, N.; Zhang, J.; Dong, J. Transketolase is identified as a target of herbicidal substance alpha-terthienyl by proteomics (2018), Toxins, 10, 41 .
[Shcherbakova 2022] Shcherbakova, T.A.; Baldin, S.M.; Shumkov, M.S.; Gushchina, I.V.; Nilov, D.K.; Svedas, V.K. Isolation and biochemical characterization of recombinant transketolase from Mycobacterium tuberculosis (2022), Acta naturae, 14, 93-97.
[Gushchina 2023] Gushchina, I.V.; Nilov, D.K.; Shcherbakova, T.A.; Baldin, S.M.; Svedas, V.K. Search for inhibitors of Mycobacterium tuberculosis transketolase in a series of sulfo-substituted compounds (2023), Acta naturae, 15, 81-83.